Oxycodone
Homo sapiens, Comparative Toxicogenomics Database, MeSH D010098

Oxycodone results in increased expression of protein:
- ATF4, HSPA5 (PMID 26377394)

Oxycodone results in increased phosphorylation of protein:
- EIF2S1 (PMID 26377394)

Interactions in context:
- Oxycodone inhibits the reaction [Lipopolysaccharides results in decreased phosphorylation of CREB1 protein] (PMID 39358233)
- Oxycodone inhibits the reaction [Lipopolysaccharides results in increased expression of CXCL8 protein] (PMID 39358233)
- Oxycodone inhibits the reaction [PDCD4 protein inhibits the reaction [MIR181C inhibits the reaction [Lipopolysaccharides results in increased expression of CXCL8 protein]]] (PMID 39358233)
- Oxycodone promotes the reaction [MIR181C inhibits the reaction [Lipopolysaccharides results in increased expression of CXCL8 protein]] (PMID 39358233)
- CYP2D6 gene polymorphism affects the susceptibility to Oxycodone (PMID 20590588)
- [Quinidine results in decreased activity of CYP2D6 protein] which affects the susceptibility to Oxycodone (PMID 20590588)
- CYP3A4 protein alternative form affects the metabolism of Oxycodone (PMID 33393779)
- telithromycin inhibits the reaction [CYP3A4 protein results in decreased methylation of Oxycodone] (PMID 19755414)
- Naloxone inhibits the reaction [Oxycodone results in increased phosphorylation of EIF2S1 protein] (PMID 26377394)
- Oxycodone inhibits the reaction [Lipopolysaccharides results in increased expression of IL1B protein] (PMID 39358233)
- Oxycodone inhibits the reaction [PDCD4 protein inhibits the reaction [MIR181C inhibits the reaction [Lipopolysaccharides results in increased expression of IL1B protein]]] (PMID 39358233)
- Oxycodone promotes the reaction [MIR181C inhibits the reaction [Lipopolysaccharides results in increased expression of IL1B protein]] (PMID 39358233)
- Oxycodone inhibits the reaction [Lipopolysaccharides results in increased expression of IL6 protein] (PMID 39358233)
- Oxycodone inhibits the reaction [PDCD4 protein inhibits the reaction [MIR181C inhibits the reaction [Lipopolysaccharides results in increased expression of IL6 protein]]] (PMID 39358233)
- Oxycodone promotes the reaction [MIR181C inhibits the reaction [Lipopolysaccharides results in increased expression of IL6 protein]] (PMID 39358233)
- Oxycodone inhibits the reaction [Lipopolysaccharides results in decreased expression of MIR181C protein] (PMID 39358233)
- Oxycodone inhibits the reaction [PDCD4 protein inhibits the reaction [MIR181C inhibits the reaction [Lipopolysaccharides results in increased expression of NOS2 protein]]] (PMID 39358233)
- Oxycodone inhibits the reaction [PDCD4 protein inhibits the reaction [MIR181C inhibits the reaction [Lipopolysaccharides results in increased expression of TNF protein]]] (PMID 39358233)
- Oxycodone promotes the reaction [MIR181C inhibits the reaction [Lipopolysaccharides results in increased expression of NOS2 protein]] (PMID 39358233)
- Oxycodone promotes the reaction [MIR181C inhibits the reaction [Lipopolysaccharides results in increased expression of PDCD4 protein]] (PMID 39358233)
- Oxycodone promotes the reaction [MIR181C inhibits the reaction [Lipopolysaccharides results in increased expression of TNF protein]] (PMID 39358233)
- Oxycodone inhibits the reaction [Lipopolysaccharides results in increased expression of NOS2 protein] (PMID 39358233)
- Oxycodone inhibits the reaction [Lipopolysaccharides results in increased expression of PDCD4 protein] (PMID 39358233)
- Oxycodone inhibits the reaction [Lipopolysaccharides results in increased expression of TNF protein] (PMID 39358233)

Effects on cell and tissue processes:
- Oxycodone results in decreased aerobic respiration (PMID 33988725)
- Oxycodone results in decreased response to pain (PMID 33988725)
